Organism: Rattus norvegicus
Source: miRTarBase
Content: experimentally tested microRNA to target interactions; genes are those of the organism named

Repressed targets with strong evidence (2):
- Cxcl12 (C-X-C motif chemokine ligand 12): Luciferase reporter assay, Western blotting, Microarray, Immunofluorescence, qRT-PCR; PMID 33959603
- Igfbp1 (insulin-like growth factor binding protein 1): Luciferase reporter assay, Western blotting, Immunofluorescence, qRT-PCR; PMID 33262982

microRNA: rno-miR-185-5p
